MNXR178360: Glycerol-3-phosphate dehydrogenase

Reaction: a quinone (MNXM2499) + sn-glycerol 3-phosphate (MNXM66) = Reduced-Quinones (MNXM681097) + dihydroxyacetone phosphate (MNXM77)
Mass and charge balanced.
Compounds:
- a quinone (MNXM2499; metacycM:Quinones), C6O2*4, charge 0, SMILES [*]C1=C([*])C(=O)C([*])=C([*])C1=O
- sn-glycerol 3-phosphate (MNXM66; chebi:57597), C3H7O6P, charge -2, SMILES O=P([O-])([O-])OC[C@H](O)CO
- Reduced-Quinones (MNXM681097; seedM:cpd28074), C6H2O2*4, charge 0, SMILES [*]C1=C([*])C(O)=C([*])C([*])=C1O
- dihydroxyacetone phosphate (MNXM77; chebi:57642), C3H5O6P, charge -2, SMILES O=C(CO)COP(=O)([O-])[O-]
EC numbers: 1.1.5.3 (glycerol-3-phosphate dehydrogenase)

The same reaction in each source database:
- ModelSEED rxn28503 (Glycerol-3-phosphate dehydrogenase; RXN-9927.c): Glycerol-3-phosphate + Quinones = Glycerone-phosphate + Reduced-Quinones
- ModelSEED rxn28511 (Glycerol-3-phosphate dehydrogenase; RXN-9927.m): Glycerol-3-phosphate + Quinones = Glycerone-phosphate + Reduced-Quinones
- ModelSEED rxn28519 (Glycerol-3-phosphate dehydrogenase; RXN-9927.w): Glycerol-3-phosphate + Quinones = Glycerone-phosphate + Reduced-Quinones
